Candidate Homo sapiens genes, from OCR of the figure and alias matching: USP12, ITCH, USP28, ATOH1

Caption: Cell-intrinsic mechanisms regulate the level of Notch activation within individual cells: ubiquitination (by Deltex/Itch/Fbw7) and deubiquitinating enzymes (Usp28 and Usp12) control the intracellular levels of Notch; genetic and epigenetic regulation ensures a correct stoichiometry of the Notch signalling components. The regulation of the Notch pathway maintains proper intestinal homeostasis. When Notch signalling regulators are altered, this can result in an aberrant hyperactivation of the pathway with severe complications such as intestinal inflammation (due to loss of secretory cells) or overproliferation/tumourigenesis.
Paper: Stem cell and progenitor fate in the mammalian intestine: Notch and lateral inhibition in homeostasis and disease. Rocio Sancho, et al. EMBO Rep. 2015 May;16(5):571-581. PMC4428041, F3
Pathway figure: Stem cell and progenitor fate in the mammalian intestine: Notch and lateral inhibition in homeostasis and disease
